# RASGEF1A
Organism: Homo sapiens
Identifier: Q8N9B8
Protein name: Ras-GEF domain-containing family member 1A

Regulation collected from pathway and interaction resources:
PLPPR1 (Phospholipid phosphatase-related protein type 1) activates RASGEF1A [SIGNOR; PMID 27058420]

Intercellular roles and location: intracellular